RPUSD2: innate immunity interactions
Curated in InnateDB. Organism: Homo sapiens.

APP physically associates with RPUSD2 (physical association). protein array, PMID 21832049